Was (MGI:MGI:105059)
GO-CAM causal activity model. Organism: Mus musculus.

Annotated activities:
- Was has identical protein binding [direct assay: PMID 12147689]
- Was acts causally upstream of or within actin filament polymerization [direct assay: PMID 12147689]
- Was acts causally upstream of or within T cell activation [mutant phenotype: PMID 11070165]
- Was acts causally upstream of or within actin filament-based movement [direct assay: PMID 12147689]
- Was acts causally upstream of or within endosomal transport [direct assay: PMID 12147689]
- Was acts causally upstream of or within cellular response to type II interferon [direct assay: PMID 19144319]
- Was acts causally upstream of or within actin polymerization or depolymerization [direct assay: PMID 12147689]
- Was has protein binding; input Zap70 [physical interaction: PMID 15699074]
- Was has protein binding; input Dlg1 [physical interaction: PMID 15699074]
- Was has protein binding; input Lck [physical interaction: PMID 15699074]
Other statements:
- Was (located in cell-cell junction) [direct assay: PMID 23793062]
- Was (located in phagocytic vesicle) [direct assay: PMID 19144319]
- Was (located in vesicle membrane) [direct assay: PMID 12147689]